sesquiterpenoid phytoalexins biosynthesis

Source: MetaCyc pathway diagram

Processes:
1. (2E,6E)-farnesyl diphosphate => (-)-vetispiradiene + diphosphate
   catalysed by: HVS
2. NADPH + H+ + O2 + (-)-vetispiradiene => solavetivol + H2O + NADP+
   catalysed by: premnaspirodiene oxygenase
3. solavetivol + NADPH + O2 + H+ => 2 H2O + NADP+ + solavetivone
   catalysed by: premnaspirodiene oxygenase
4. O2 + A(H2) + solavetivone => 15-hydroxysolavetivone + H2O + A
5. 15-hydroxysolavetivone => 2-dehydrolubimin
6. 2-dehydrolubimin + A(H2) => A + lubimin
7. A(H2) + lubimin + O2 => H2O + 3-hydroxylubimin + A
8. 3-hydroxylubimin + A(H2) => 3-hydroxy-15-dihydrolubimin + A
9. 3-hydroxylubimin => rishitin

Identifier: PWY-2961
